VEGFA: innate immunity interactions
Curated in InnateDB. Organism: Homo sapiens.

- CTNNB1 interacts with VEGFA (physical association; VEGFA dna). chromatin immunoprecipitation assay, pulmonary artery smooth muscle cell line, PMID 18952601
- Complex of 3 interactors (physical association; VEGFA dna). electrophoretic mobility supershift assay, PMID 11486006; unspecified method, PMID 11056166; unspecified method, PMID 8756616
- Complex of 5 interactors (transcriptional regulation; VEGFA dna). electrophoretic mobility supershift assay, PMID 11486006
- FOS interacts with VEGFA (physical association; VEGFA rna). chromatin immunoprecipitation assay, osteosarcoma cell line, PMID 25860662
- GSK3B interacts with VEGFA (transcriptional regulation; VEGFA dna). chromatin immunoprecipitation assay, pulmonary artery smooth muscle cell line, PMID 18952601
- HIF1A interacts with VEGFA (physical association; VEGFA dna). electrophoretic mobility supershift assay, epithelial cell, cervical cancer cell line, PMID 11486006; pull down, fibroblast, kidney, PMID 11486006; chromatin immunoprecipitation assays, epithelial cell, liver cancer cell, PMID 15674338; chromatin immunoprecipitation assay, osteosarcoma cell line, PMID 25860662
- HIF1A interacts with VEGFA (physical association; VEGFA rna). chromatin immunoprecipitation assay, epithelial cell, osteosarcoma cell line, PMID 25644713
- HIF1A interacts with VEGFA (physical association; VEGFA rna). electrophoretic mobility supershift assay, epithelial cell, cervical cancer cell line, PMID 11486006; pull down, fibroblast, kidney, PMID 11486006; chromatin immunoprecipitation assays, epithelial cell, liver cancer cell, PMID 15674338; chromatin immunoprecipitation assay, osteosarcoma cell line, PMID 25860662
- HIF1A interacts with VEGFA (transcriptional regulation; VEGFA dna). chromatin immunoprecipitation assays, epithelial cell, pancreatic ductal carcinoma cell, PMID 15735682
- RB1 interacts with VEGFA (physical association; RB1 dna, VEGFA dna). chromatin immunoprecipitation assays, epithelial cell, liver cancer cell, PMID 15674338
- RB1 interacts with VEGFA (physical association; VEGFA dna). chromatin immunoprecipitation assays, epithelial cell, liver cancer cell, PMID 15674338
- SMAD2 interacts with VEGFA (physical association; VEGFA dna). chromatin immunoprecipitation assay, pulmonary artery smooth muscle cell line, PMID 18952601
- SMAD3 interacts with VEGFA (physical association; VEGFA dna). electrophoretic mobility shift assay, PMID 11486006; pull down, fibroblast, kidney, PMID 11486006; chromatin immunoprecipitation assay, pulmonary artery smooth muscle cell line, PMID 18952601
- SMAD4 interacts with VEGFA (physical association; VEGFA dna). electrophoretic mobility shift assay, PMID 11486006; chromatin immunoprecipitation assay, pulmonary artery smooth muscle cell line, PMID 18952601
- STAT3 interacts with VEGFA (transcriptional regulation; VEGFA dna). chromatin immunoprecipitation assays, epithelial cell, pancreatic ductal carcinoma cell, PMID 15735682
- TCF4 interacts with VEGFA (transcriptional regulation; VEGFA dna). chromatin immunoprecipitation assay, pulmonary artery smooth muscle cell line, PMID 18952601
- VEGFA interacts with Sparc (physical association). far western blotting, PMID 9792673; anti bait coimmunoprecipitation, PMID 9792673
- YY1 interacts with VEGFA (physical association; VEGFA rna). chromatin immunoprecipitation assay, epithelial cell, osteosarcoma cell line, PMID 25644713